rgaA
Dictyostelium discoideum, Gene Ontology annotations (dictyBase)

Regulator gene: DDB_G0287585, IQGAP-related protein

Regulated targets (1):
- rasD (P03967), Ras GTPase: target of GTPase activator activity, direct assay, PMID 9056774

Targets with no stated sign (1):
- erkB (Q54QB1), ERK subfamily protein kinase: target of protein kinase regulator activity, mutant phenotype, PMID 9020088
